MNXR180191: TR_met549_c_v

Reaction: (S)-2-oxo-4-hydroxy-4-carboxy-5-ureidoimidazoline (MNXM1805) [side 1] = (S)-2-oxo-4-hydroxy-4-carboxy-5-ureidoimidazoline (MNXM1805) [side 2]
Mass and charge balanced. Transport between compartments.

The same reaction in each source database:
- ModelSEED rxn32610 (TR_met549_c_v): 5-Hydroxy-2-oxo-4-ureido-2,5-dihydro-1H-imidazole-5-carboxylate [inside] = 5-Hydroxy-2-oxo-4-ureido-2,5-dihydro-1H-imidazole-5-carboxylate [outside]
- ModelSEED rxn32613 (TR_met549_c_x): 5-Hydroxy-2-oxo-4-ureido-2,5-dihydro-1H-imidazole-5-carboxylate [inside] = 5-Hydroxy-2-oxo-4-ureido-2,5-dihydro-1H-imidazole-5-carboxylate [outside]
